Dihydrolipoyllysine-residue acetyltransferase component of pyruvate dehydrogenase complex (gene DLAT, UniProt P11180, BMDBP00363)

Organism: Bos taurus
Type: enzyme
EC: 2.3.1.12
General function: Involved in dihydrolipoyllysine-residue acetyltransfera
Specific function: The pyruvate dehydrogenase complex catalyzes the overall conversion of pyruvate to acetyl-CoA and CO(2), and thereby links the glycolytic pathway to the tricarboxylic cycle.

Associated metabolites
Acetyl-CoA; Lipoic acid